Pathway figure: Targeting RAF kinases for cancer therapy: BRAF mutated melanoma and beyond.
Paper: Targeting RAF kinases for cancer therapy: BRAF mutated melanoma and beyond. Matthew Holderfield, et al. Nat Rev Cancer. ;14(7):455-467. PMC4250230, F2
Candidate Homo sapiens genes, from OCR of the figure and alias matching: MAP2K1, ARAF, MAPK1, NRAS, HRAS, MAP2K2, KRAS, BRAF, MAPK3, RAF1

Caption: BRAF oncoproteins promote proliferation by constitutively activating the MAP kinase pathway. (a) ATP competitive RAF inhibitors (I) disrupt MEK activation and prevent proliferation of BRAF-V600E mutated melanomas in a dose dependent manner. (b) Wild-type RAF proteins exist largely in an auto-inhibited state. In the context of activated RAS, RAF inhibitors stimulate MEK activation at sub-saturating inhibitor concentrations by relieving auto-phosphorylation (P) of wild-type RAF, promoting RAF dimerization and association with RAS. Saturating inhibitor concentrations prevent MEK phosphorylation by blocking all RAF catalysis.
